Organism: Escherichia coli str. K-12 substr. MG1655
Source: Abasy Atlas
Method: natural decomposition of the regulatory network into locally independent modules

Genes:
- dkgA: methylglyoxal reductase/isobutyraldehyde reductase/β-keto ester reductase/2,5-diketo-D-gluconate reductase
- yqhC: YqhC DNA-binding transcriptional activator
- yqhD: NADPH-dependent aldehyde reductase

Regulatory module: Module M33: response to reactive oxygen species
Enriched processes: response to reactive oxygen species (GO:0000302, q = 2.1e-02); L-ascorbic acid biosynthetic process (GO:0019853, q = 2.1e-02); propanediol metabolic process (GO:0051143, q = 2.1e-02); methylglyoxal catabolic process (GO:0051596, q = 2.8e-02)
